Differences in protein expression abundance in the KEGG pathway plant-pathogen interaction across different experimental groups
Comparative proteomic and metabolomic analyses reveal resistance mechanisms in Chilli pepper roots of resistant and susceptible varieties to Phytophthora capsici infection. Zhou Heng, et al. Front Plant Sci. 2025;16(NA). PMC12583989, F5

Differences in protein expression abundance in the KEGG pathway plant-pathogen interaction across different experimental groups. (In the figure, the colored blocks from left to right represent the changes in protein expression in the four comparison groups: S12 vs S0, S36 vs S0, R12 vs R0, and R36 vs R0.Red indicates significant upregulation of protein expression at the site, green indicates downregulation, and blue indicates a mix of upregulation and downregulation at the site)

Automatic matches of the figure's words to Homo sapiens gene names (unchecked): RPS2
